Source: MetaCyc pathway diagram

Processes:
1. his => urocanate + ammonium
   catalysed by: histidase; HutH; HutH (needs or is activated by 3,5-dihydro-5-methylidene-4H-imidazol-4-one, urocanate) (inhibited by urocanate)
2. urocanate + H2O => 4-imidazolone-5-propanoate
   catalysed by: HutU (needs or is activated by urocanate, NAD+) (inhibited by fumarate, borohydride, 3-(1H-imidazol-1-yl)propanoate, succinate, hydroxylamine, hydrogen cyanide, phenylhydrazine)
3. 4-imidazolone-5-propanoate + H2O => N-formimino-L-glutamate
   catalysed by: imidazole propionase (inhibited by p-chloromercuribenzoate, semicarbazide, hydroxylamine); HutI
4. N-formimino-L-glutamate + a tetrahydrofolate => a 5-formiminotetrahydrofolate + glu
   catalysed by: formimidoyltetrahydrofolate cyclodeaminase / glutamate formimidoyltransferase
5. 2 H+ + a 5-formiminotetrahydrofolate <=> ammonium + a 5,10-methenyltetrahydrofolate
   catalysed by: formimidoyltetrahydrofolate cyclodeaminase (inhibited by a tetrahydrofolate, Zn2+); formimidoyltetrahydrofolate cyclodeaminase / glutamate formimidoyltransferase
6. a 5,10-methenyltetrahydrofolate + H2O <=> a 10-formyltetrahydrofolate + H+
   catalysed by: FolD; FchA; C1-THF synthase; FolD (inhibited by 10-formyl-tetrahydrofolate mono-L-glutamate); 5,10-methylenetetrahydrofolate dehydrogenase [multifunctional]; 5,10-methylenetetrahydrofolate dehydrogenase [multifunctional] (inhibited by 7,8-dihydrofolate monoglutamate); methenyltetrahydrofolate cyclohydrolase

This is the pathway L-histidine degradation III

Identifier: PWY-5030
